Pathway figure: The CNS-immune system crosstalk
Paper: Neuro-Endocrine Networks Controlling Immune System in Health and Disease. Claudio Procaccini, et al. Front Immunol. 2014;5:143. PMC3985001, F1
Possible Homo sapiens genes, matched automatically to the figure's text: AGRP, VIP, NPY, GRP, CHAT, TNF

Caption: Schematic representation of the CNS-immune system crosstalk. There are bi-directional circuits linking CNS and immune system. The CNS can communicate with the immune system to modulate its activity, through different ways: through the autonomic nervous system (via the sympathetic and vagus nerve innervation, see the text for deeper details), the catecholaminergic pathway, or the neuropeptides and hormones release. In this context, leptin modulates immune system, by increasing the activation of T cells and decreasing Treg cells functions, thus representing a key player in the susceptibility to immune-mediated disorders (β2R, β2 receptor; α7 nAChR, α7 subunit of the nicotinic acetylcholine receptor).
